Class: enzyme

Ligands:
1. Approved drug: finasteride (inhibitor, inhibition; pIC50 7.8; human; PMID 3783591)

Target: steroid 5 alpha-reductase 2
Family: Oxidoreductases
Genes: human SRD5A2; mouse Srd5a2; rat Srd5a2